# OXSM, 3-oxoacyl-ACP synthase, mitochondrial (Homo sapiens)

Lipid-related gene in the LIPID MAPS Proteome Database (LMP000458). Gene ID 54995. UniProt Q9NWU1.

Synonyms: FASN2D; KASI; KS
Map Location: 3p24.2
EC Number: 2.3.1.41
Summary: This gene encodes a beta-ketoacyl synthetase. The encoded enzyme is required for elongation of fatty acid chains in the mitochondria. Alternatively spliced transcript variants have been described.[provided by RefSeq, Feb 2009]
Biophysicochemical Properties: Kinetic parameters: KM=3.9 uM for C4-[acyl-carrier-protein] ; KM=1.9 uM for C6-[acyl-carrier-protein] ; KM=10.9 uM for C8-[acyl-carrier-protein] ; KM=1.8 uM for C10-[acyl-carrier-protein] ; KM=9.5 uM for C12-[acyl-carrier-protein] ; KM=50.8 uM for C14-[acyl-carrier-protein] ; Vmax=129 nmol/min/mg enzyme toward C4-[acyl-carrier-protein] ; Vmax=241 nmol/min/mg enzyme toward C6-[acyl-carrier-protein] ; Vmax=271 nmol/min/mg enzyme toward C8-[acyl-carrier-protein] ; Vmax=364 nmol/min/mg enzyme toward C10-[acyl-carrier-protein] ; Vmax=1045 nmol/min/mg enzyme toward C12-[acyl-carrier-protein] ; Vmax=115 nmol/min/mg enzyme toward C14-[acyl-carrier-protein] ; Note=The highest catalytic efficiency is observed for C10-[acyl- carrier-protein].;
Catalytic Activity: Acyl-[acyl-carrier-protein] + malonyl-[acyl- carrier-protein] = 3-oxoacyl-[acyl-carrier-protein] + CO(2) + [acyl-carrier-protein].
Enzyme Regulation: Inhibited by cerulenin.
Function: May play a role in the biosynthesis of lipoic acid as well as longer chain fatty acids required for optimal mitochondrial function.
Pathway: Lipid metabolism; fatty acid biosynthesis.
Similarity: Belongs to the beta-ketoacyl-ACP synthases family.
Subcellular Location: Mitochondrion .
Tissue Specificity: Widely expressed. Higher expression in heart, skeletal muscle, liver and kidney which contain high levels of active mitochondria.
KEGG pathways: Biotin metabolism; Fatty acid biosynthesis; Fatty acid metabolism
GO function: 3-oxoacyl-[acyl-carrier-protein] synthase activity (IDA)
GO process: acyl-CoA metabolic process (IDA); medium-chain fatty acid biosynthetic process (IDA); short-chain fatty acid biosynthetic process (IDA)
GO component: mitochondrion (IDA)
Domains: 3-oxoacyl-[acyl-carrier-protein] synthase 2; Beta-ketoacyl synthase, C-terminal; Beta-ketoacyl synthase, N-terminal; Beta-ketoacyl synthase, active site; Thiolase-like; Thiolase-like, subgroup